pyridoxal 4-dehydrogenase
Rhea reaction RHEA:21336

Enzyme classification: EC 1.1.1.107, pyridoxal 4-dehydrogenase
Equation: pyridoxal + NAD(+) = 4-pyridoxolactone + NADH + H(+)
Left side:
- pyridoxal: CHEBI:17310; formula C8H9NO3, charge 0; SMILES Cc1ncc(CO)c(C=O)c1O
- NAD(+) [NAD(1−)]: CHEBI:57540; formula C21H26N7O14P2, charge -1; SMILES NC(=O)c1ccc[n+]([C@@H]2O[C@H](COP(=O)([O-])OP(=O)([O-])OC[C@H]3O[C@@H](n4cnc5c(N)ncnc54)[C@H](O)[C@@H]3O)[C@@H](O)[C@H]2O)c1
Right side:
- 4-pyridoxolactone: CHEBI:16871; formula C8H7NO3, charge 0; SMILES Cc1ncc2c(c1O)C(=O)OC2
- NADH [NADH(2−)]: CHEBI:57945; formula C21H27N7O14P2, charge -2; SMILES NC(=O)C1=CN([C@@H]2O[C@H](COP(=O)([O-])OP(=O)([O-])OC[C@H]3O[C@@H](n4cnc5c(N)ncnc54)[C@H](O)[C@@H]3O)[C@@H](O)[C@H]2O)C=CC1
- H(+) [hydron]: CHEBI:15378; formula H, charge 1; SMILES [H+]
Reaction SMILES (left to right): [H]C(=O)C1=C(CO)C=NC(C)=C1O.NC(=O)C1=CC=C[N+]([C@@H]2O[C@H](COP(=O)([O-])OP(=O)([O-])OC[C@H]3O[C@@H](N4C=NC5=C4N=CN=C5N)[C@H](O)[C@@H]3O)[C@@H](O)[C@H]2O)=C1>>CC1=NC=C2COC(=O)C2=C1O.NC(=O)C1=CN([C@@H]2O[C@H](COP(=O)([O-])OP(=O)([O-])OC[C@H]3O[C@@H](N4C=NC5=C4N=CN=C5N)[C@H](O)[C@@H]3O)[C@@H](O)[C@H]2O)C=CC1.[H+]
Status: approved, chemically balanced.
Gene Ontology function: GO:0050235 pyridoxal 4-dehydrogenase activity
Cross-references: MetaCyc PYRIDOXAL-4-DEHYDROGENASE-RXN; KEGG R01707

Enzymes curated in Swiss-Prot (2 proteins, 2 organisms):
- Mesorhizobium japonicum (strain LMG 29417 / CECT 9101 / MAFF 303099) (Mesorhizobium loti (strain MAFF 303099)): pldh-t, Pyridoxal 4-dehydrogenase (Q988B7; experimental; PMID:16824480)
- Microbacterium luteolum (Aureobacterium luteolum): pld1, Pyridoxal 4-dehydrogenase (Q76KC2)

Literature: PMID:15226311, PMID:16824480
